Galactarate degradation in Salmonella heidelberg (strain SL476)

Class: Carbohydrate acid metabolism

Sub-pathway: D-glycerate from galactarate
Step 2 of 3: 5-keto-4-deoxy-D-glucarate aldolase, gene garL (SeHA_C3547), UniProt B4TIX5, EC 4.1.2.20
  5-dehydro-4-deoxy-D-glucarate = 2-hydroxy-3-oxopropanoate + pyruvate [RHEA:27726]
  2-dehydro-3-deoxy-D-glucarate = 2-hydroxy-3-oxopropanoate + pyruvate [RHEA:10268]
  Cofactors: Mg(2+)
  Evidence for the pathway: by sequence model
